Pathway: glycogen degradation
Organism: Salmonella gallinarum (strain 287/91 / NCTC 13346)

Class: Glycan degradation

Member: Glycogen debranching enzyme, gene glgX (SG3900), UniProt B5R7H8, EC 3.2.1.196
  Hydrolysis of (1->6)-alpha-D-glucosidic linkages to branches with degrees of polymerization of three or four glucose residues in limit dextrin.
  Function: Removes maltotriose and maltotetraose chains that are attached by 1,6-alpha-linkage to the limit dextrin main chain, generating a debranched limit dextrin.
  Evidence for the pathway: by sequence model
